Organism: Homo sapiens

Receptors in cell-cell communication lists:
CXCR4 (C-X-C chemokine receptor type 4): listed by Cellinker (via LIANA)

Ligand: ADRA1A
Protein name: Alpha-1A adrenergic receptor